Pathway: chlorophyll biosynthesis
Organism: Chloroflexus aurantiacus (strain ATCC 29366 / DSM 635 / J-10-fl)

Class: Porphyrin-containing compound metabolism

Member: Glutamyl-tRNA reductase, gene hemA (Caur_2593), UniProt A9WIS2, EC 1.2.1.70
  (S)-4-amino-5-oxopentanoate + tRNA(Glu) + NADP(+) = L-glutamyl-tRNA(Glu) + NADPH + H(+) [RHEA:12344]
  Function: Catalyzes the NADPH-dependent reduction of glutamyl-tRNA(Glu) to glutamate 1-semialdehyde (GSA).
  Evidence for the pathway: by sequence model
Member: Glutamate-1-semialdehyde 2,1-aminomutase, gene hemL (Caur_2598), UniProt A9WIS7, EC 5.4.3.8
  (S)-4-amino-5-oxopentanoate = 5-aminolevulinate [RHEA:14265]
  Cofactors: pyridoxal 5'-phosphate
  Location: Cytoplasm
  Evidence for the pathway: by sequence model
